MNXR198232: UDP-glucose:anthocyanidin 3-O-D-glucosyltransferase

Reaction: UDP + Mirtillin = UDP-alpha-D-glucose + Ephdine
Mass and charge balanced.
Compounds:
- UDP (MNXM1102128; chebi:58223), C9H11N2O12P2, charge -3, SMILES O=C1C=CN([C@@H]2O[C@H](COP(=O)([O-])OP(=O)([O-])[O-])[C@@H](O)[C@H]2O)C(=O)N1
- Mirtillin (MNXM1368205; seedM:cpd08920), C21H20O12, charge 0, SMILES O=C1C=C(O)C=C2OC(C3=CC(O)=C(O)C(O)=C3)=C(O[C@@H]3O[C@H](CO)[C@@H](O)[C@H](O)[C@H]3O)C=C12
- UDP-alpha-D-glucose (MNXM1364019; chebi:58885), C15H22N2O17P2, charge -2, SMILES O=C1C=CN([C@@H]2O[C@H](COP(=O)([O-])OP(=O)([O-])O[C@H]3O[C@H](CO)[C@@H](O)[C@H](O)[C@H]3O)[C@@H](O)[C@H]2O)C(=O)N1
- Ephdine (MNXM1369089; seedM:cpd03505), C15H9O7, charge -1, SMILES O=C1C=C([O-])C=C2OC(C3=CC(O)=C(O)C(O)=C3)C(=O)C=C12
EC numbers: 2.4.1.115 (anthocyanidin 3-O-glucosyltransferase)

The same reaction in each source database:
- ModelSEED rxn04391 (UDP-glucose:anthocyanidin 3-O-D-glucosyltransferase; R06536): UDP-glucose + H+ + Ephdine = UDP + Mirtillin
- ModelSEED rxn24461 (RXN-7815.c): H+ + Ephdine + UDP-GLUCOSE = UDP + Mirtillin
